suvorexant
Danio rerio, Comparative Toxicogenomics Database, MeSH C551624

Suvorexant results in decreased expression of mRNA:
- aanat2 (PMID 30269372)

Interactions in context:
- suvorexant inhibits the reaction [fluorene-9-bisphenol results in increased expression of AANAT2 mRNA] (PMID 30269372)
